Lipid IV(A) biosynthesis in Ruthia magnifica subsp. Calyptogena magnifica

Class: Glycolipid biosynthesis

Sub-pathway: lipid IV(A) from (3R)-3-hydroxytetradecanoyl-[acyl-carrier-protein] and UDP-N-acetyl-alpha-D-glucosamine
Step 2 of 6: UDP-3-O-acyl-N-acetylglucosamine deacetylase, gene lpxC (Rmag_0444), UniProt A1AW96, EC 3.5.1.108
  a UDP-3-O-[(3R)-3-hydroxyacyl]-N-acetyl-alpha-D-glucosamine + H2O = a UDP-3-O-[(3R)-3-hydroxyacyl]-alpha-D-glucosamine + acetate [RHEA:67816]
  Cofactors: Zn(2+)
  Function: Catalyzes the hydrolysis of UDP-3-O-myristoyl-N-acetylglucosamine to form UDP-3-O-myristoylglucosamine and acetate, the committed step in lipid A biosynthesis.
  Evidence for the pathway: by sequence model
Step 6 of 6: Tetraacyldisaccharide 4'-kinase, gene lpxK (Rmag_0843), UniProt A1AXA3, EC 2.7.1.130
  a lipid A disaccharide + ATP = a lipid IVA + ADP + H(+) [RHEA:67840]
  Evidence for the pathway: by sequence model
